A drug group

This drug group is Ripasudil.
KEGG drug group DG03329

## Members
D13014  Ripasudil (USAN/INN)
D10463  Ripasudil hydrochloride hydrate (JAN/USAN)  <JP>
